MNXR110812: chloral:NAD(P)+ oxidoreductase

Reaction: NADH (MNXM10) + 2 H(+) (MNXM1) + trichloroacetate (MNXM3108) = chloral hydrate (MNXM5666) + NAD(+) (MNXM8)
Mass and charge balanced.
Compounds:
- NADH (MNXM10; chebi:57945), C21H27N7O14P2, charge -2, SMILES NC(=O)C1=CN([C@@H]2O[C@H](COP(=O)([O-])OP(=O)([O-])OC[C@H]3O[C@@H](N4C=NC5=C4N=CN=C5N)[C@H](O)[C@@H]3O)[C@@H](O)[C@H]2O)C=CC1
- H(+) (MNXM1; mnx:PROTON), H, charge 1, SMILES [H+]
- trichloroacetate (MNXM3108; chebi:27455), C2Cl3O2, charge -1, SMILES O=C([O-])C(Cl)(Cl)Cl
- chloral hydrate (MNXM5666; chebi:28142), C2H3Cl3O2, charge 0, SMILES OC(O)C(Cl)(Cl)Cl
- NAD(+) (MNXM8; chebi:57540), C21H26N7O14P2, charge -1, SMILES NC(=O)C1=CC=C[N+]([C@@H]2O[C@H](COP(=O)([O-])OP(=O)([O-])OC[C@H]3O[C@@H](N4C=NC5=C4N=CN=C5N)[C@H](O)[C@@H]3O)[C@@H](O)[C@H]2O)=C1
EC numbers: 1.1.1.184 (carbonyl reductase (NADPH)); 1.2.1.5 (aldehyde dehydrogenase [NAD(P)(+)])

The same reaction in each source database:
- KEGG R07104 (chloral:NAD(P)+ oxidoreductase): Chloral hydrate + NAD+ <=> Trichloroacetate + NADH + H+
- SABIO-RK 7607: NAD+ + Chloral hydrate = NADH + H+ + Trichloroacetate
- ModelSEED rxn04907 (Chloral:NAD(P)+ oxidoreductase; R07104): NAD + Chloral hydrate = NADH + 2 H+ + Trichloroacetate
- ModelSEED rxn33664 (Chloral:NAD(P)+ oxidoreductase; rxn929_x): NAD + Chloral hydrate = NADH + 2 H+ + Trichloroacetate
- VMH HMR_7035: Nicotinamide adenine dinucleotide + Chloral Hydrate => 2 h + Nicotinamide adenine dinucleotide - reduced + Trichloroacetic acid
